HBEGF: innate immunity interactions
Curated in InnateDB. Organism: Homo sapiens.

HBEGF interacts with VDR (physical association; HBEGF dna). chromatin immunoprecipitation assay, monocyte, peripheral blood, PMID 24185200
REL interacts with HBEGF (physical association; HBEGF dna). chromatin immunoprecipitation assay, squamous epithelial cell, head and neck squamous cell carcinoma cell line, PMID 27132513
TP63 interacts with HBEGF (physical association; HBEGF dna). chromatin immunoprecipitation assay, squamous epithelial cell, head and neck squamous cell carcinoma cell line, PMID 27132513
TP73 interacts with HBEGF (physical association; HBEGF dna). chromatin immunoprecipitation assay, squamous epithelial cell, head and neck squamous cell carcinoma cell line, PMID 27132513